1-(9Z,12Z,15Z-octadecatrienoyl)-2-hexadecanoyl-sn-glycero-3-phosphate (cpd25205) in ModelSEED biochemistry

formula C37H65O8P, charge -2, mass 670.0; SMILES CC/C=C\C/C=C\C/C=C\CCCCCCCC(=O)OC[C@H](COP(=O)([O-])[O-])OC(=O)CCCCCCCCCCCCCCC; InChIKey VZBBQXRIBJJUEM-RGDIWOFYSA-L

Synonyms: 1-18:3-2-16:0-phosphatidate; 1-18:3-2-16:0-phosphatidic acid; 1-alpha-linolenoyl-2-palmitoyl-sn-glycerol 3-phosphate; 18:3-16:0-PA

MetaCyc CPD-8368

Formed in:
- H2O [inside] + ATP [inside] + 1-(9Z,12Z,15Z-octadecatrienoyl)-2-hexadecanoyl-sn-glycero-3-phosphate [inside] => ADP [inside] + Phosphate [inside] + H+ [inside] + 1-(9Z,12Z,15Z-octadecatrienoyl)-2-hexadecanoyl-sn-glycero-3-phosphate [outside] (rxn18296, EC 3.6.3.1)